Organism: Homo sapiens
Source: UniProt tissue, tissue

Members (2):
1. HSD11B1, SFRP1

Category: Foreskin fibroblasts